# protodeoxyviolaceinate monooxygenase
EC 1.14.13.217
Class: Oxidoreductases > Acting on paired donors, with incorporation or reduction of molecular oxygen > With NADH or NADPH as one donor, and incorporation of one atom of oxygen into the other donor
Systematic name: protodeoxyviolaceinate,NAD(P)H:O2 oxidoreductase
Also called: vioD (gene name); protoviolaceinate synthase

[Reaction]
- protodeoxyviolaceinate + NAD(P)H + O2 = protoviolaceinate + NAD(P)+ + H2O

[Reactions in KEGG]
- Protodeoxyviolaceinic acid + NADPH + Oxygen + H+ <=> Protoviolaceinic acid + NADP+ + H2O (R11134)
- Protodeoxyviolaceinic acid + NADH + H+ + Oxygen <=> Protoviolaceinic acid + NAD+ + H2O (R11158)

[Substrates]
- protodeoxyviolaceinate; NADH; NADPH; O2

[Products]
- protoviolaceinate; NAD+; NADP+; H2O

[Pathways]
- Staurosporine biosynthesis (map00404)
- Metabolic pathways (map01100)
- Biosynthesis of secondary metabolites (map01110)

[Comment]
- The enzyme, characterized from the bacterium Chromobacterium violaceum, participates in the biosynthesis of the violet pigment violacein. The product, protoviolaceinate, can be acted upon by EC 1.14.13.224, violacein synthase, leading to violacein production. However, it is very labile, and in the presence of oxygen can undergo non-enzymic autooxidation to the shunt product proviolacein.

[Orthologs]
- protodeoxyviolaceinate monooxygenase (vioD, K20089)

[History]
- EC 1.14.13.217 created 2016, modified 2016

[References]
- Balibar CJ and Walsh CT. In vitro biosynthesis of violacein from L-tryptophan by the enzymes VioA-E from Chromobacterium violaceum. Biochemistry 45:15444-57 (2006) PMID:17176066
- Shinoda K et al. Biosynthesis of violacein: a genuine intermediate, protoviolaceinic acid, produced by VioABDE, and insight into VioC function. 10.1039/b705358d PMID:17925955
